The Upstream Pathway of mTOR-Mediated Autophagy in Liver Diseases
The Upstream Pathway of mTOR-Mediated Autophagy in Liver Diseases. Haojie Wang, et al. Cells. 2019 Dec;8(12):1597. PMC6953127, Figure 4

Adenosine monophosphate-activated protein kinase (AMPK) structure and function AMPK are heterotrimeric proteins comprising a catalytic subunit (α subunit) and two regulatory subunits (β subunit and γ subunit), the domain composition of each subunit being shown. Thr172 is a key site for the activation of AMPK. The upstream kinases LKB1 and CAMKK2 are activated by various metabolic stresses and intracellular calcium, respectively. Activation of LKB1 and CAMKK2 activates AMPK by phosphorylation of Thr172. As an energy-sensing kinase, once activated, AMPK inhibits the energy-consuming synthesis process (that is, adenosine triphosphate (ATP) consumption), such as the biosynthesis of lipids, proteins, and carbohydrates, while simultaneously activating the energy-producing process (that is, ATP production), such as glucose metabolism and autophagy to maintain the balance of energy.
